msyB
Escherichia coli K-12 MG1655, RegulonDB 14.5

Location: 1113807-1114181, reverse strand
Promoter sequences: the transcription start is the capital letter

Genes in order:
1. msyB (b1051): acidic protein MsyB

Transcription units:
- msyB, from promoter msyBp (sigma38), start -32 from msyB, sequence atcgaactgatttttcgcctttcatacttgcaaaagcggagaatcagctatccttttcccTgaaacctcatcaactcaaag; activated by ppGpp. Unrated evidence.
